Bumetanide Predicted Metabolism Pathway (SMP0174571, PW176246)

Organism: Homo sapiens
Category: Metabolic

Description
Metabolites of Bumetanide are predicted with biotransformer.

Proteins
Cytochrome P450 3A4 (CYP3A4, P08684)

Compounds and other labels in the diagram
Bumetanide; Liver

References
PMID 35536252, PMID 11181494, PMID 3460094, PMID 3267210